Urea (part 2 of 2)
Rattus norvegicus, Comparative Toxicogenomics Database, MeSH D014508

- beta-amyrin inhibits the reaction [[Glycerol affects urea metabolic process] which results in increased abundance of Urea], in Serum (PMID 32081053)
- Betaine inhibits the reaction [[Doxorubicin affects urea metabolic process] which results in increased abundance of Urea], in Serum (PMID 37840533)
- bisacurone inhibits the reaction [[[Dietary Sugars co-treated with Dietary Fats co-treated with Streptozocin] affects urea metabolic process] which results in increased abundance of Urea], in Serum (PMID 36510688)
- [bisphenol A affects urea metabolic process] which results in increased abundance of Urea, in Serum (PMID 39722417)
- bisphenol A diglycidyl ether inhibits the reaction [7-hydroxycoumarin inhibits the reaction [[Glycerol affects urea metabolic process] which results in increased abundance of Urea]], in Serum (PMID 34409680)
- bisphenol A diglycidyl ether inhibits the reaction [stevioside inhibits the reaction [[Glycerol affects urea metabolic process] which results in increased abundance of Urea]], in Serum (PMID 32737941)
- Bosentan inhibits the reaction [[[sodium arsenite results in increased abundance of Arsenic] which affects urea metabolic process] which results in increased abundance of Urea], in Serum (PMID 33026618)
- [brilliant blue affects urea metabolic process] which results in increased abundance of Urea, in Serum (PMID 22317828)
- [Cadmium affects urea metabolic process] which results in increased abundance of Urea, in Blood (PMID 37949422)
- [Cadmium affects urea metabolic process] which results in increased abundance of Urea, in Kidney (PMID 37342552)
- [Cadmium affects urea metabolic process] which results in increased abundance of Urea, in Serum (PMID 37224935)
- [carbendazim affects urea metabolic process] which results in increased abundance of Urea, in Plasma (PMID 27268782)
- [Carbon Tetrachloride affects urea metabolic process] which results in increased abundance of Urea, in Plasma (PMID 23374533)
- Carnitine inhibits the reaction [[Methotrexate affects urea metabolic process] which results in increased abundance of Urea], in Serum (PMID 37312617)
- caryophyllene inhibits the reaction [[Ethylene Glycol affects urea metabolic process] which results in decreased abundance of Urea], in Urine (PMID 34468068)
- caryophyllene inhibits the reaction [[Ethylene Glycol affects urea metabolic process] which results in increased abundance of Urea], in Serum (PMID 34468068)
- [Chlorpyrifos affects urea metabolic process] which results in increased abundance of Urea, in Serum (PMID 33908150, 38849050)
- [Chlorpyrifos affects urea metabolic process] which results in increased abundance of Urea, in Plasma (PMID 27268782)
- [[Chlorpyrifos co-treated with carbendazim] affects urea metabolic process] which results in increased abundance of Urea, in Plasma (PMID 27268782)
- [[Chlorpyrifos co-treated with Dimethoate] affects urea metabolic process] which results in increased abundance of Urea, in Serum (PMID 39419344)
- Cholecalciferol inhibits the reaction [[Gentamicins affects urea metabolic process] which results in increased abundance of Urea], in Serum (PMID 30458643)
- chrysin inhibits the reaction [[Cadmium affects urea metabolic process] which results in increased abundance of Urea], in Serum (PMID 37224935)
- [Cisplatin affects urea metabolic process] which results in increased abundance of Urea, in Serum (PMID 31612257)
- [Cisplatin affects urea metabolic process] which results in increased abundance of Urea, in Urine (PMID 31612257)
- [Cisplatin affects urea metabolic process] which results in increased abundance of Urea, in Plasma (PMID 29599129)
- Clomipramine inhibits the reaction [[Alanine affects urea metabolic process] which results in increased abundance of Urea], in Liver (PMID 37217012)
- [Clove Oil co-treated with argan oil] inhibits the reaction [[Hydrogen Peroxide affects urea metabolic process] which results in increased abundance of Urea], in Blood (PMID 29463041)
- coenzyme Q10 inhibits the reaction [[lead acetate affects urea metabolic process] which results in increased abundance of Urea], in Serum (PMID 32116774)
- [Colistin affects urea metabolic process] which results in increased abundance of Urea, in Blood (PMID 33882723)
- Curcumin inhibits the reaction [[Cisplatin affects urea metabolic process] which results in increased abundance of Urea], in Serum (PMID 31612257)
- Curcumin inhibits the reaction [[Cisplatin affects urea metabolic process] which results in increased abundance of Urea], in Urine (PMID 31612257)
- Curcumin inhibits the reaction [[Fenitrothion affects urea metabolic process] which results in increased abundance of Urea], in Serum (PMID 34802538)
- Curcumin inhibits the reaction [[Tartrazine affects urea metabolic process] which results in increased abundance of Urea], in Serum (PMID 28239801)
- Curcumin promotes the reaction [Arsenic Trioxide inhibits the reaction [[Cisplatin affects urea metabolic process] which results in increased abundance of Urea]], in Serum (PMID 31612257)
- [Cyclophosphamide affects urea metabolic process] which results in increased abundance of Urea, in Kidney (PMID 36198566)
- dapagliflozin inhibits the reaction [[Colistin affects urea metabolic process] which results in increased abundance of Urea], in Blood (PMID 33882723)
- dapagliflozin inhibits the reaction [[[Dietary Fats co-treated with Streptozocin] affects urea metabolic process] which results in increased abundance of Urea], in Serum (PMID 34391751)
- [Diazinon affects urea metabolic process] which results in increased abundance of Urea, in Serum (PMID 32911022)
- [Dietary Fats affects urea metabolic process] which results in increased abundance of Urea, in Serum (PMID 29441829)
- [[Dietary Fats co-treated with Streptozocin] affects urea metabolic process] which results in increased abundance of Urea, in Serum (PMID 34391751)
- [[Dietary Sugars co-treated with Dietary Fats co-treated with Streptozocin] affects urea metabolic process] which results in increased abundance of Urea, in Serum (PMID 36510688)
- [Doxorubicin affects urea metabolic process] which results in increased abundance of Urea, in Serum (PMID 33827303, 34273911, 37840533)
- [Ellagic Acid co-treated with sinapinic acid] inhibits the reaction [[Streptozocin affects urea metabolic process] which results in increased abundance of Urea], in Serum (PMID 34661493)
- Ellagic Acid inhibits the reaction [[Streptozocin affects urea metabolic process] which results in increased abundance of Urea], in Serum (PMID 34661493)
- [Ethylene Glycol affects urea metabolic process] which results in decreased abundance of Urea, in Urine (PMID 34468068)
- [Ethylene Glycol affects urea metabolic process] which results in increased abundance of Urea, in Serum (PMID 34468068)
- [Eugenol affects urea metabolic process] which results in decreased abundance of Urea, in Serum (PMID 39793947)
- Farnesol inhibits the reaction [[Chlorpyrifos affects urea metabolic process] which results in increased abundance of Urea], in Serum (PMID 38849050)
- Febuxostat inhibits the reaction [[Arsenic Trioxide affects urea metabolic process] which results in increased abundance of Urea], in Serum (PMID 37689273)
- [Fenitrothion affects urea metabolic process] which results in increased abundance of Urea, in Serum (PMID 34802538)
- [fipronil affects urea metabolic process] which results in increased abundance of Urea, in Serum (PMID 32651782)
- [[Folic Acid co-treated with acetamiprid] affects urea metabolic process] which results in decreased abundance of Urea, in Serum (PMID 35124148)
- [Folic Acid co-treated with Melatonin] inhibits the reaction [[Carbon Tetrachloride affects urea metabolic process] which results in increased abundance of Urea], in Plasma (PMID 23374533)
- Folic Acid inhibits the reaction [[Carbon Tetrachloride affects urea metabolic process] which results in increased abundance of Urea], in Plasma (PMID 23374533)
- [Gentamicins affects urea metabolic process] which results in increased abundance of Urea, in Serum (PMID 30458643)
- Glyburide inhibits the reaction [[[Dietary Sugars co-treated with Dietary Fats co-treated with Streptozocin] affects urea metabolic process] which results in increased abundance of Urea], in Serum (PMID 36510688)
- [Glycerol affects urea metabolic process] which results in increased abundance of Urea, in Serum (PMID 32081053, 32737941, 34409680)
- [Glyphosate affects urea metabolic process] which results in decreased abundance of Urea, in Serum (PMID 37001608)
- herbacetin inhibits the reaction [[Cyclophosphamide affects urea metabolic process] which results in increased abundance of Urea], in Kidney (PMID 36198566)
- hesperetin inhibits the reaction [[[Streptozocin co-treated with Dietary Fats] affects urea metabolic process] which results in increased abundance of Urea], in Serum (PMID 34922902)
- Hesperidin inhibits the reaction [[Chlorpyrifos affects urea metabolic process] which results in increased abundance of Urea], in Serum (PMID 33908150)
- Hesperidin inhibits the reaction [[sodium arsenite affects urea metabolic process] which results in increased abundance of Urea], in Serum (PMID 30066062)
- [Hydrogen Peroxide affects urea metabolic process] which results in increased abundance of Urea, in Blood (PMID 29463041)
- kolaviron inhibits the reaction [[Nanotubes, Carbon analog affects urea metabolic process] which results in increased abundance of Urea], in Serum (PMID 32856799)
- [lead acetate affects urea metabolic process] which results in increased abundance of Urea, in Serum (PMID 32116774)
- [[lipopolysaccharide, Escherichia coli O111 B4 co-treated with Galactosamine] affects urea metabolic process] which results in increased abundance of Urea, in Serum (PMID 35838105)
- Luteolin inhibits the reaction [[Doxorubicin affects urea metabolic process] which results in increased abundance of Urea], in Serum (PMID 33827303)
- Melatonin inhibits the reaction [[Aluminum Chloride results in increased urea metabolic process] which results in increased abundance of Urea], in Serum (PMID 35526705)
- [Mercuric Chloride affects urea metabolic process] which results in increased abundance of Urea, in Serum (PMID 32599119)
- [Mercury affects urea metabolic process] which results in increased abundance of Urea, in Plasma (PMID 32909846)
- [Methotrexate affects urea metabolic process] which results in increased abundance of Urea, in Serum (PMID 33530773, 37312617)
- [methylmercuric chloride affects urea metabolic process] which results in increased abundance of Urea, in Plasma (PMID 38308452)
- [Nanotubes, Carbon analog affects urea metabolic process] which results in increased abundance of Urea, in Serum (PMID 32856799)
- naringenin inhibits the reaction [[methylmercuric chloride affects urea metabolic process] which results in increased abundance of Urea], in Plasma (PMID 38308452)
- naringin inhibits the reaction [[Oxaliplatin affects urea metabolic process] which results in increased abundance of Urea], in Serum (PMID 38037725)
- [NG-Nitroarginine Methyl Ester affects urea metabolic process] which results in increased abundance of Urea, in Serum (PMID 34797181)
- nobiletin inhibits the reaction [[Acetaminophen affects urea metabolic process] which results in increased abundance of Urea], in Serum (PMID 31777137)
- [Oxaliplatin affects urea metabolic process] which results in increased abundance of Urea, in Serum (PMID 38037725)
- [perfluorooctanoic acid affects urea metabolic process] which results in decreased abundance of Urea, in Urine (PMID 34958885)
- [perfluorooctanoic acid affects urea metabolic process] which results in increased abundance of Urea, in Serum (PMID 34958885)
- [[Phenobarbital co-treated with Diethylnitrosamine] affects urea metabolic process] which results in increased abundance of Urea, in Serum (PMID 35113675)
- pimagedine inhibits the reaction [[sodium arsenite affects urea metabolic process] which results in increased abundance of Urea], in Serum (PMID 34006163)
- pinostrobin inhibits the reaction [[Cadmium affects urea metabolic process] which results in increased abundance of Urea], in Kidney (PMID 37342552)
- piperlongumine inhibits the reaction [[[Phenobarbital co-treated with Diethylnitrosamine] affects urea metabolic process] which results in increased abundance of Urea], in Serum (PMID 35113675)
- Plant Extracts inhibits the reaction [[fipronil affects urea metabolic process] which results in increased abundance of Urea], in Serum (PMID 32651782)
- Plant Extracts inhibits the reaction [[[Streptozocin co-treated with Dietary Fats] affects urea metabolic process] which results in increased abundance of Urea], in Serum (PMID 34922902)
- [Propylene Glycol affects urea metabolic process] which results in increased abundance of Urea, in Serum (PMID 22317828)
- [[Propylene Glycol co-treated with brilliant blue] affects urea metabolic process] which results in increased abundance of Urea, in Serum (PMID 22317828)
- purpurin anthraquinone inhibits the reaction [[[lipopolysaccharide, Escherichia coli O111 B4 co-treated with Galactosamine] affects urea metabolic process] which results in increased abundance of Urea], in Serum (PMID 35838105)
- Quercetin inhibits the reaction [[[Streptozocin co-treated with Dietary Fats] affects urea metabolic process] which results in increased abundance of Urea], in Serum (PMID 34922902)
- Rosiglitazone inhibits the reaction [[Dietary Fats affects urea metabolic process] which results in increased abundance of Urea], in Serum (PMID 29441829)
- Rosiglitazone inhibits the reaction [[[Streptozocin co-treated with Dietary Fats] affects urea metabolic process] which results in increased abundance of Urea], in Serum (PMID 29441829)
- Rosmarinic Acid inhibits the reaction [[Tramadol affects urea metabolic process] which results in increased abundance of Urea], in Serum (PMID 39848458)
- Sildenafil Citrate inhibits the reaction [[Aflatoxin B1 affects urea metabolic process] which results in increased abundance of Urea], in Serum (PMID 35608386)
- sinapinic acid inhibits the reaction [[Streptozocin affects urea metabolic process] which results in increased abundance of Urea], in Serum (PMID 34661493)
- S-methylisothiopseudouronium inhibits the reaction [[sodium arsenite affects urea metabolic process] which results in increased abundance of Urea], in Serum (PMID 34006163)
- [sodium arsenite affects urea metabolic process] which results in increased abundance of Urea, in Serum (PMID 30066062, 34006163)
- [[sodium arsenite results in increased abundance of Arsenic] which affects urea metabolic process] which results in increased abundance of Urea, in Serum (PMID 33026618, 36822304)
- stevioside inhibits the reaction [[Glycerol affects urea metabolic process] which results in increased abundance of Urea], in Serum (PMID 32737941)
- [Streptozocin affects urea metabolic process] which results in increased abundance of Urea, in Blood (PMID 30847815)
- [Streptozocin affects urea metabolic process] which results in increased abundance of Urea, in Serum (PMID 34661493)
- [[Streptozocin co-treated with Dietary Fats] affects urea metabolic process] which results in increased abundance of Urea, in Serum (PMID 29441829, 34922902)
- Tadalafil inhibits the reaction [[Aflatoxin B1 affects urea metabolic process] which results in increased abundance of Urea], in Serum (PMID 35608386)
- [Tartrazine affects urea metabolic process] which results in increased abundance of Urea, in Serum (PMID 22317828, 28239801)
- [[Tartrazine co-treated with Erythrosine] affects urea metabolic process] which affects the abundance of Urea, in Serum (PMID 32981412)
- [[Tartrazine co-treated with vanillin] affects urea metabolic process] which results in increased abundance of Urea, in Serum (PMID 22317828)
- [taxifolin co-treated with dapagliflozin] inhibits the reaction [[Colistin affects urea metabolic process] which results in increased abundance of Urea], in Blood (PMID 33882723)
- taxifolin inhibits the reaction [[Colistin affects urea metabolic process] which results in increased abundance of Urea], in Blood (PMID 33882723)
- [tebuconazole affects urea metabolic process] which results in increased abundance of Urea, in Serum (PMID 32735800)
- Thioctic Acid inhibits the reaction [[Diazinon affects urea metabolic process] which results in increased abundance of Urea], in Serum (PMID 32911022)
- [Tramadol affects urea metabolic process] which results in increased abundance of Urea, in Serum (PMID 39848458)
- [triphenyltin chloride affects urea metabolic process] which results in increased abundance of Urea, in Serum (PMID 37156404)
- [Venlafaxine Hydrochloride affects urea metabolic process] which results in increased abundance of Urea, in Serum (PMID 36063371)
- vinpocetine inhibits the reaction [[Acrylamide affects urea metabolic process] which results in increased abundance of Urea], in Serum (PMID 38348719)
- [Vorinostat affects urea metabolic process] which results in increased abundance of Urea, in Serum (PMID 28084089)
- Zinc Sulfate inhibits the reaction [[Aluminum Chloride results in increased urea metabolic process] which results in increased abundance of Urea], in Serum (PMID 35526705)
- zingerone inhibits the reaction [[[sodium arsenite results in increased abundance of Arsenic] which affects urea metabolic process] which results in increased abundance of Urea], in Serum (PMID 36822304)
